L-methionine:thioredoxin-disulfide S-oxidoreductase
KEGG reaction R07606

[Equation]
L-Methionine + Thioredoxin disulfide + H2O <=> L-Methionine (S)-S-oxide + Thioredoxin

[Compounds]
  H2O (C00001, H2O)
  L-Methionine (C00073, C5H11NO2S)
  Thioredoxin (C00342, C10H14N4O4S2R4)
  Thioredoxin disulfide (C00343, C10H12N4O4S2R4)
  L-Methionine (S)-S-oxide (C15999, C5H11NO3S)

[Substrate-product pairs]
  Thioredoxin / Thioredoxin disulfide (RC00013)
  L-Methionine / L-Methionine (S)-S-oxide (RC00639)

[Enzymes]
  peptide-methionine (S)-S-oxide reductase (EC 1.8.4.11)
  L-methionine (S)-S-oxide reductase (EC 1.8.4.13)

[Cross-references]
  RHEA: 19996
